Ortholog: type VI secretion system protein ImpA
KEGG ortholog K11902
Symbol: impA

[Pathways]
Biofilm formation - Pseudomonas aeruginosa (map02025)

[Functional classification]
KEGG Orthology (KO) > Brite Hierarchies > Protein families: signaling and cellular processes > Secretion system
Secretion system > Type VI secretion system > Imp/Vas secretion system core components

[Genes in model organisms]
Pseudomonas aeruginosa PAO1: PA0082, PA2360

[Cross-references]
COG: COG3515

[References]
Filloux A et al. The bacterial type VI secretion machine: yet another player for protein transport across membranes. Microbiology 154:1570-83 (2008) doi:10.1099/mic.0.2008/016840-0
Coulthurst SJ. The Type VI secretion system - a widespread and versatile cell targeting system. Res Microbiol 164:640-54 (2013) doi:10.1016/j.resmic.2013.03.017
